A KEGG ortholog group

Diseases
* Spermatogenic failure (H01282)

Functional classification
* KEGG Orthology (KO) > Brite Hierarchies > Protein families: genetic information processing > Chromosome and associated proteins
* Chromosome and associated proteins > Eukaryotic type > Centrosome formation proteins > Other centrosome associated proteins

Name of this ortholog: coiled-coil domain-containing protein 34
KEGG ortholog K16753
Symbol: CCDC34

Genes in model organisms
* Homo sapiens (human): CCDC34
* Mus musculus (house mouse): Ccdc34
* Drosophila melanogaster (fruit fly): CG14011, CG18266, CG7251
* Rattus norvegicus (rat): Ccdc34
* Danio rerio (zebrafish): ccdc34

References
* Petroziello J et al. Suppression subtractive hybridization and expression profiling identifies a unique set of genes overexpressed in non-small-cell lung cancer. Oncogene 23:7734-45 (2004) doi:10.1038/sj.onc.1207921
* Gong Y et al. CCDC34 is up-regulated in bladder cancer and regulates bladder cancer cell proliferation, apoptosis and migration. Oncotarget 6:25856-67 (2015) doi:10.18632/oncotarget.4624
